GMP biosynthesis in Cutibacterium acnes (strain DSM 16379 / KPA171202) (Propionibacterium acnes)

Class: Purine metabolism

Sub-pathway: GMP from XMP (L-Gln route)
Step 1 of 1: GMP synthase [glutamine-hydrolyzing], gene guaA (PPA1764), UniProt Q6A6X1, EC 6.3.5.2
  XMP + L-glutamine + ATP + H2O = GMP + L-glutamate + AMP + diphosphate + 2 H(+) [RHEA:11680]
  Evidence for the pathway: by sequence model
